An enzyme

Reaction:
  20-oxo-5-O-beta-mycaminosyltylactone + 2 reduced ferredoxin [iron-sulfur] cluster + 2 H+ + O2 = 5-O-beta-mycaminosyltylonolide + 2 oxidized ferredoxin [iron-sulfur] cluster + H2O

Reactions in KEGG:
  20-Oxo-5-O-beta-mycaminosyltylactone + 2 Reduced ferredoxin + 2 H+ + Oxygen <=> 5-O-beta-D-Mycaminosyltylonolide + 2 Oxidized ferredoxin + H2O (R10656)

Substrates:
  20-oxo-5-O-beta-mycaminosyltylactone; reduced ferredoxin [iron-sulfur] cluster; H+; O2

Products:
  5-O-beta-mycaminosyltylonolide; oxidized ferredoxin [iron-sulfur] cluster; H2O

Pathways:
  Biosynthesis of 12-, 14- and 16-membered macrolides (map00522)
  Metabolic pathways (map01100)
  Biosynthesis of secondary metabolites (map01110)

The enzyme described above: 20-oxo-5-O-mycaminosyltylactone 23-monooxygenase
EC 1.14.15.34
Class: Oxidoreductases > Acting on paired donors, with incorporation or reduction of molecular oxygen > With reduced iron-sulfur protein as one donor, and incorporation of one atom of oxygen into the other donor
Systematic name: 20-oxo-5-O-beta-mycaminosyltylactone,reduced ferredoxin:oxygen oxidoreductase (23-hydroxylating)
Also called: tylH1 (gene name)

Comment:
  A cytochrome P-450 (heme-thiolate) protein. Involved in the biosynthetic pathway of the macrolide antibiotic tylosin, which is produced by several species of Streptomyces bacteria.

Orthologs:
  20-oxo-5-O-mycaminosyltylactone 23-monooxygenase (tylHI, CYP105L1, K15991)

History:
  EC 1.14.15.34 created 2014 as EC 1.14.13.186, transferred 2018 to EC 1.14.15.34

References:
  Baltz RH and Seno ET. Properties of Streptomyces fradiae mutants blocked in biosynthesis of the macrolide antibiotic tylosin. Antimicrob Agents Chemother 20:214-25 (1981) PMID:7283418
  Reeves CD et al. Production of hybrid 16-membered macrolides by expressing combinations of polyketide synthase genes in engineered Streptomyces fradiae hosts. Chem Biol 11:1465-72 (2004) PMID:15489173
